One subsystem of iRhto1108C (BioModels MODEL2408140001), a genome-scale metabolic model of an unnamed organism: 10 reactions and 9 genes.
The model assigns no subsystems; reactions are grouped by the KEGG pathway of their KEGG reaction, so a group may be only a fragment of its pathway.

- (GlcNAc)2 (PP-Dol)1 + GDP-alpha-D-mannose ⇌ (GlcNAc)2 (Man)1 (PP-Dol)1 + GDP + H+ in the cytoplasm. N-glycan synthesis, step 3 (ALG1) (EC 2.4.1.142), encoded by ALG1 [rt6298].
- (GlcNAc)2 (Man)1 (PP-Dol)1 + GDP-alpha-D-mannose ⇌ (GlcNAc)2 (Man)2 (PP-Dol)1 + GDP + H+ in the cytoplasm. N-glycan synthesis, step 4 (ALG2) (EC 2.4.1.132), encoded by ALG2 [rt1727].
- (GlcNAc)2 (Man)2 (PP-Dol)1 + GDP-alpha-D-mannose ⇌ (GlcNAc)2 (Man)3 (PP-Dol)1 + GDP + H+ in the cytoplasm. N-glycan synthesis, step 4 (ALG2) (EC 2.4.1.257), encoded by ALG2 [rt1727].
- (GlcNAc)2 (Man)3 (PP-Dol)1 + GDP-alpha-D-mannose ⇌ (GlcNAc)2 (Man)4 (PP-Dol)1 + GDP + H+ in the cytoplasm. N-glycan synthesis, step 6 (ALG11) (EC 2.4.1.131), encoded by ALG11 [rt1577].
- (GlcNAc)2 (Man)4 (PP-Dol)1 + GDP-alpha-D-mannose ⇌ (GlcNAc)2 (Man)5 (PP-Dol)1 + GDP + H+ in the cytoplasm. N-glycan synthesis, step 7 (ALG11) (EC 2.4.1.131), encoded by ALG11 [rt1577].
- (GlcNAc)2 (Man)5 (PP-Dol)1 + dolichyl D-mannosyl phosphate ⇌ (GlcNAc)2 (Man)6 (PP-Dol)1 + dolichyl phosphate + H+ in the endoplasmic reticulum. N-glycan synthesis, step 8 (ALG3) (EC 2.4.1.258), encoded by ALG3 [rt5214].
- (GlcNAc)2 (Man)7 (PP-Dol)1 + dolichyl D-mannosyl phosphate ⇌ (GlcNAc)2 (Man)8 (PP-Dol)1 + dolichyl phosphate + H+ in the endoplasmic reticulum. N-glycan synthesis, step 10 (ALG12) (EC 2.4.1.260), encoded by ALG12 [rt2904].
- (GlcNAc)2 (Man)8 (PP-Dol)1 + dolichyl D-mannosyl phosphate ⇌ (GlcNAc)2 (Man)9 (PP-Dol)1 + dolichyl phosphate + H+ in the endoplasmic reticulum. N-glycan synthesis, step 11 (ALG9) (EC 2.4.1.261), encoded by ALG9 [rt0671].
- (Glc)3 (GlcNAc)2 (Man)9 (PP-Dol)1 ⇌ (Glc)3 (GlcNAc)2 (Man)9 (Asn)1 + Dolichyl diphosphate + H+ in the endoplasmic reticulum. N-glycan synthesis, step 15 (STT) (EC 2.4.99.18), encoded by STT3 [rt3790].
- (GlcNAc)2 (Man)9 (Asn)1 + H2O ⇌ (GlcNAc)2 (Man)8 (Asn)1 + D-mannose in the Golgi. N-glycan synthesis, step 19 (MAN1) (EC 3.2.1.113), encoded by rt8131 or MNS1 [rt0564].

Subsystem: Various types of N-glycan biosynthesis